Il1rl2: innate immunity interactions
Curated in InnateDB. Organism: Mus musculus.

Il1rap interacts with Il1rl2 (physical association). coimmunoprecipitation, pro-B cell, peripheral blood, PMID 21965679